Ppp2ca: innate immunity interactions
Curated in InnateDB. Organism: Mus musculus.

- Pak1 physically associates with Ppp2ca (physical association). anti bait coimmunoprecipitation, brain, PMID 23063725
- Ppp2r4 physically associates with Ppp2ca (physical association). anti bait coimmunoprecipitation, brain, PMID 23063725